Organism: Saccharomyces cerevisiae S288C
EC: 6.1.1.17
Location: Mitochondrion matrix
General function: Involved in nucleotide binding
Specific function: Catalyzes the attachment of glutamate to tRNA(Glu) in a two-step reaction:glutamate is first activated by ATP to form Glu-AMP and then transferred to the acceptor end of tRNA(Glu)

Reactions:
Adenosine triphosphate + tRNA(Glu) + L-Glutamic acid => Adenosine monophosphate + Pyrophosphate + Glu-tRNA(Glu)

Pathways:
Porphyrin and chlorophyll metabolism (ec00860)

Metabolites:
Adenosine monophosphate; Adenosine triphosphate; Pyrophosphate; L-Glutamic acid

Gene Ontology:
Component: intracellular part; cytoplasm; cell part
Function: nucleoside binding; purine nucleoside binding; adenyl nucleotide binding; glutamate-tRNA ligase activity; adenyl ribonucleotide binding; ATP binding; ligase activity, forming carbon-oxygen bonds; ligase activity, forming aminoacyl-tRNA and related compounds; aminoacyl-tRNA ligase activity; catalytic activity; nucleotide binding; ligase activity; binding
Process: tRNA aminoacylation for protein translation; macromolecule biosynthetic process; cellular macromolecule biosynthetic process; translation; glutamyl-tRNA aminoacylation; metabolic process; cellular macromolecule metabolic process; macromolecule metabolic process; RNA metabolic process; ncRNA metabolic process; biosynthetic process; tRNA metabolic process; tRNA aminoacylation

References:
PMID 9169874, PMID 14562106

Protein: Glutamyl-tRNA synthetase, mitochondrial (MSE1, YOL033W, UniProt P48525); also called Glutamate--tRNA ligase, GluRS